# Iproniazide
KEGG drug group DG00950

[Class]
Neuropsychiatric agent
DG01568  MAO inhibitor
DG01519  Non-selective monoamine oxidase inhibitor

[Members]
D02579  Iproniazid (INN)
D08085  Iproniazid phosphate

[Comment]
ATC code: N06AF05
